GMP biosynthesis via salvage pathway in Cereibacter sphaeroides (strain ATCC 17025 / ATH 2.4.3) (Rhodobacter sphaeroides)

Class: Purine metabolism

Sub-pathway: GMP from guanine
Step 1 of 1: Xanthine-guanine phosphoribosyltransferase, gene gpt (Rsph17025_1049), UniProt A4WRD6, EC 2.4.2.-, 2.4.2.22
  guanine + 5-phospho-alpha-D-ribose 1-diphosphate => GMP + diphosphate [RHEA:25424]
  xanthine + 5-phospho-alpha-D-ribose 1-diphosphate => XMP + diphosphate [RHEA:10800]
  hypoxanthine + 5-phospho-alpha-D-ribose 1-diphosphate => IMP + diphosphate [RHEA:17973]
  Cofactors: Mg(2+)
  Location: Cell inner membrane; Peripheral membrane protein
  Evidence for the pathway: by sequence model
